A scenario is the conversion of a defined substrate into a defined product. Each reaction list is pooled over the scenarios named above it and their alternative paths, so a single conversion may use only some of its reactions.

Scenarios: MethyleneTHF to MethylTHF (2 paths); MethyleneTHF to Tetrahydrofolate; Tetrahydrofolate and Formate to FormylTHF; Tetrahydrofolate and Formate to MethyleneTHF
  NADP + 5-Methyltetrahydrofolate <=> NADPH + H+ + 5-10-Methylenetetrahydrofolate (EC 1.5.1.20)
  NADP + 5-10-Methylenetetrahydrofolate <=> NADPH + 5-10-Methenyltetrahydrofolate (EC 1.5.1.5)
  H2O + 5-10-Methenyltetrahydrofolate <=> H+ + 10-Formyltetrahydrofolate (EC 3.5.4.9)
  H2O + 10-Formyltetrahydrofolate => Formate + H+ + Tetrahydrofolate (EC 3.5.1.10)
  ATP + Formate + Tetrahydrofolate <=> ADP + Phosphate + 10-Formyltetrahydrofolate (EC 6.3.4.3)
  ATP + 5-Formyltetrahydrofolate => ADP + Phosphate + 5-10-Methenyltetrahydrofolate (EC 6.3.3.2)
  NH3 + 5-10-Methenyltetrahydrofolate => 2 H+ + 5-Formiminotetrahydrofolate (EC 4.3.1.4)
  H+ + Coenzyme F420 + 5,10-Methylenetetrahydromethanopterin <=> Reduced coenzyme F420 + 5,10-Methenyltetrahydromethanopterin (EC 1.12.98.2, 1.5.98.1, 1.5.99.9)
  H2O + 5,10-Methenyltetrahydromethanopterin <=> H+ + 5-Formyl-H4MPT (EC 3.5.4.27)
  NAD + 5-Methyltetrahydrofolate <=> NADH + H+ + 5-10-Methylenetetrahydrofolate (EC 1.5.1.20)

The SEED subsystem above is One-carbon metabolism by tetrahydropterines.